PaaR - Flavobacteria
Flavobacteria, RegPrecise 3

Biological process: Phenylacetic acid degradation
Effector: Phenylacetyl-CoA
Regulator family: TetR
Regulator type: Transcription factor
Regulation mode: repressor
Genomes: Flavobacteria bacterium BBFL7 (7 genes); Croceibacter atlanticus HTCC2559 (9 genes); Cellulophaga sp. MED134 (12 genes); Psychroflexus torquis ATCC 700755 (14 genes); Kordia algicida OT-1 (11 genes); Flavobacteriales bacterium ALC-1 (16 genes)
Most common sites: CAAACTAACAAGTGTTAG, TTAACTAACAACTGTTAG, CTAACTAACGTTTGTTAG, CTAACTAACAAGTGTTAG, TTAACTAACAATCGTTAG, TAAACTAACAATCGTTAG

Regulated gene orthologs, most conserved first:
- paaE (Probable phenylacetic acid degradation NADH oxidoreductase paaE (EC 1.-.-.): 6 of 6 genomes (BBFL7_02466, CA2559_05340, MED134_11666, P700755_04168, KAOT1_20492, FBALC1_14257)
- paaA (Phenylacetate-CoA oxygenase, PaaA subunit): 6 of 6 genomes (BBFL7_02465, CA2559_05335, MED134_11671, P700755_04163, KAOT1_20497, FBALC1_14252)
- paaC (Phenylacetate-CoA oxygenase, PaaC subunit): 6 of 6 genomes (BBFL7_02463, CA2559_05320, MED134_11681, P700755_04153, KAOT1_20507, FBALC1_14242)
- paaD (Phenylacetate-CoA oxygenase, PaaD subunit): 6 of 6 genomes (BBFL7_02461, CA2559_05315, MED134_11686, P700755_04148, KAOT1_20512, FBALC1_14237)
- paaB (Phenylacetate-CoA oxygenase, PaaB subunit): 5 of 6 genomes (CA2559_05330, MED134_11676, P700755_04158, KAOT1_20502, FBALC1_14247)
- paaG (Enoyl-CoA hydratase (EC 4.2.1.17)): 5 of 6 genomes (CA2559_05310, MED134_11691, P700755_04143, KAOT1_20517, FBALC1_14227)
- paaH (3-hydroxybutyryl-CoA dehydrogenase (EC 1.1.1.157)): 5 of 6 genomes (CA2559_05300, MED134_11696, P700755_04133, KAOT1_20527, FBALC1_14217)
- paaZ (Aldehyde dehydrogenase (EC 1.2.1.3), PaaZ): 4 of 6 genomes (BBFL7_02452, MED134_11716, P700755_04108, FBALC1_14197)
- paaY (thioesterase superfamily protein): 4 of 6 genomes (MED134_11701, P700755_04128, KAOT1_20537, FBALC1_14212)
- paaJ (Beta-ketoadipyl CoA thiolase (EC 2.3.1.-)): 4 of 6 genomes (MED134_11706, P700755_04123, KAOT1_20542, FBALC1_14207)
- paaF (Enoyl-CoA hydratase (EC 4.2.1.17)): 3 of 6 genomes (MED134_11721, P700755_04103, FBALC1_14187)
- paaR (Transcriptional regulator of phenylacetic acid degradation, TetR family): 1 of 6 genomes (CA2559_05345)
- MED134_10421 (hypothetical protein): 1 of 6 genomes (KAOT1_20532)
- paaY2 (Phenylacetic acid degradation protein PaaY): 1 of 6 genomes (FBALC1_14182)
